MNXR201674: reaction in the MetaNetX namespace

Reaction: 2 Na(+) (MNXM27) [side 1] + taurodeoxycholate (MNXM9132) [side 1] = 2 Na(+) (MNXM27) [side 2] + taurodeoxycholate (MNXM9132) [side 2]
Mass and charge balanced. Transport between compartments.
Compounds:
- Na(+) (MNXM27; chebi:29101), Na, charge 1, SMILES [Na+]
- taurodeoxycholate (MNXM9132; chebi:36261), C26H44NO6S, charge -1, SMILES C[C@H](CCC(=O)NCCS(=O)(=O)[O-])[C@H]1CC[C@H]2[C@@H]3CC[C@@H]4C[C@H](O)CC[C@]4(C)[C@H]3C[C@H](O)[C@]12C

The same reaction in each source database:
- Rhea 72087: taurodeoxycholate(out) + 2 Na(+)(out) = taurodeoxycholate(in) + 2 Na(+)(in)
